Organism: Flavobacterium johnsoniae (strain ATCC 17061 / DSM 2064 / JCM 8514 / BCRC 14874 / CCUG 350202 / NBRC 14942 / NCIMB 11054 / UW101) (Cytophaga johnsonae)

Sub-pathway: malonyl-CoA from acetyl-CoA
Step 1 of 1: Acetyl-coenzyme A carboxylase carboxyl transferase subunit alpha, gene accA (Fjoh_0042), UniProt A5FNY7, EC 2.1.3.15
  N(6)-carboxybiotinyl-L-lysyl-[protein] + acetyl-CoA = N(6)-biotinyl-L-lysyl-[protein] + malonyl-CoA [RHEA:54728]
  Location: Cytoplasm
  Function: Component of the acetyl coenzyme A carboxylase (ACC) complex. First, biotin carboxylase catalyzes the carboxylation of biotin on its carrier protein (BCCP) and then the CO(2) group is transferred by the carboxyltransferase to acetyl-CoA to form malonyl-CoA.
  Evidence for the pathway: by sequence model
Step 1 of 1: Acetyl-coenzyme A carboxylase carboxyl transferase subunit beta, gene accD (Fjoh_1462), UniProt A5FJY2, EC 2.1.3.15
  N(6)-carboxybiotinyl-L-lysyl-[protein] + acetyl-CoA = N(6)-biotinyl-L-lysyl-[protein] + malonyl-CoA [RHEA:54728]
  Location: Cytoplasm
  Evidence for the pathway: by sequence model

Pathway: malonyl-CoA biosynthesis (lipid metabolism) in Flavobacterium johnsoniae (strain ATCC 17061 / DSM 2064 / JCM 8514 / BCRC 14874 / CCUG 350202 / NBRC 14942 / NCIMB 11054 / UW101) (Cytophaga johnsonae).
